hexocyclium
Type: synthetic organic

Targets:
- M1 receptor [Chrm1] (antagonist; pKi 8.6; rat; PMID 2704370)
- M2 receptor [CHRM2] (antagonist; pKi 7.6; human; PMID 2704370)
- M3 receptor [CHRM3] (antagonist; pKi 8.9; human; PMID 2704370)
- M4 receptor [CHRM4] (antagonist; pKi 8.3; human; PMID 2704370)
- M5 receptor [CHRM5] (antagonist; pKi 8.4; human; PMID 2704370)